# BAP1 (BRCA1 associated deubiquitinase 1)

Organism: Homo sapiens
Source: PhosphoSitePlus regulatory sites

Modified sites with a known effect (8):
- T273 phosphorylation: TQPELIQtHKSQESQ | function: intracellular localization | process: DNA repair, induced | PMID 24347639
- S276 phosphorylation: ELIQTHKsQESQLPE | function: intracellular localization | process: DNA repair, induced | PMID 24347639
- S395 phosphorylation: VRPPQQYsDDEDDYE | function: intracellular localization | process: DNA repair, induced | PMID 38383726
- T493 phosphorylation: PTPSNEStDTASEIG | function: molecular association, regulation; intracellular localization | protein binding: FOXK2 (induced); FOXK1 (induced) | PMID 25451922
- S571 phosphorylation: LAEDGVLsPLALTEG | function: intracellular localization | process: DNA repair, induced | PMID 24347639
- S583 phosphorylation: TEGGKGSsPSIRPIQ | function: intracellular localization | process: DNA repair, induced | PMID 24347639
- S592 phosphorylation: SIRPIQGsQGSSSPV | function: intracellular localization | process: DNA repair, induced | PMID 24211834; 24347639
- S597 phosphorylation: QGSQGSSsPVEKEVV | function: intracellular localization | process: DNA repair, induced | PMID 24347639

Protein type: DEUBIQUITINASE; EC 3.4.19.12; Protease; Tumor suppressor; Ubiquitin conjugating system; Ubiquitin-specific protease
UniProt: Q92560
